Organism: Homo sapiens
Assembly: Heterohexadecamer

Components:
1. PHKG2 (Phosphorylase b kinase gamma catalytic chain, liver/testis isoform, UniProt P15735), 4 copies
2. PHKA2 (Phosphorylase b kinase regulatory subunit alpha, liver isoform, UniProt P46019), 4 copies
3. PHKB (Phosphorylase b kinase regulatory subunit beta, UniProt Q93100), 4 copies
4. one of CALM1 (Calmodulin-1, UniProt P0DP23), CALM2 (Calmodulin-2, UniProt P0DP24), CALM3 (Calmodulin-3, UniProt P0DP25), 4 copies

Disease: A metabolic disorder characterized by slowly progressive, predominantly distal muscle weakness and atrophy. Clinical features include exercise intolerance with early fatigability, pain, cramps and occasionally myoglobinuria. [MIM:300559]
EC: 2.7.11.19
Rhea reactions: RHEA:46608, RHEA:17989
Reactome: R-HSA-71534
Evidence: biological system reconstruction evidence based on paralogy evidence used in manual assertion (ECO:0005546)
References: PMID 38548794

Complex: Phosphorylase kinase, liver variant
Complex Portal accession: CPX-9581
Also called: PhK complex

Serine/threonine-specific protein kinase which phosphorylates glycogen phosphorylase and transforms it from the inactive b form to the active a form to initiate glycogenolysis, the breaking down of glycogen into glucose.

Properties: The PHKB homotetramer is a dimer of dimers, with each beta-subunit interacting with two other molecules Ca2+-free calmodulin binds to the PHKG1-subunit in a compact conformation. Upon sensing Ca2+, calmodulin undergoes a conformational change and facilitates detachment and de-inhibition of the N-terminal kinase domain of PHKG1.

Gene Ontology: phosphorylase kinase activity (GO:0004689); glycogen catabolic process (GO:0005980); phosphorylase kinase complex (GO:0005964)